Automatic matches of the figure's words to Homo sapiens gene names (unchecked): STAT4, STAT3, SOCS3, FOXP3, SOCS5, STAT6, GATA3, CD4
Automatic matches of the figure's words to Mus musculus gene names (unchecked): Stat4, Stat3, Socs3, Foxp3, Socs5, Stat6, Cd4

Caption: The role of mTOR in CD4+ T cell differentiation. A series of genetic studies has revealed a central role for mTOR in regulating T helper cell differentiation. T cells lacking RHEB, and hence mTORC1 signaling, fail to differentiate into Th1 and Th17 cells under polarizing conditions. This failure to differentiate is associated with decreased STAT activation and decreased expression of lineage-specific transcription factors such as T-bet and RORγt. Similarly, T cells lacking RICTOR and mTORC2 activity demonstrate decreased STAT6 activation, decreased PKC activity, and decreased GATA-3 expression and thus fail to differentiate into Th2 cells under polarizing conditions. T cells lacking mTOR demonstrate increased SMAD3 activation and become Foxp3+ Tregs even under normally activating conditions. Black lines indicate the ability of mTOR to activate a pathway, and red lines indicate the ability of mTOR to inhibit a pathway.
Paper: Regulation of Immune Responses by mTOR. Jonathan D. Powell, et al. Annu Rev Immunol. ;30:39-68. PMC3616892, F6
Pathway figure: MTOR in CD4+ T cell differentiation
